# betaine reductase complex component B subunit beta
KEGG ortholog K21579
Symbol: grdH
EC: 1.21.4.4

Reactions catalysed
- Acetyl phosphate + Trimethylamine + Thioredoxin disulfide + H2O <=> Betaine + Orthophosphate + Thioredoxin (R07228)

Pathways
- Glycine, serine and threonine metabolism (map00260)
- Metabolic pathways (map01100)

Functional classification
- KEGG Orthology (KO) > Not Included in Pathway or Brite > Unclassified: metabolism > Enzymes with EC numbers
- Enzymes > 1. Oxidoreductases > 1.21  Catalysing the reaction X-H + Y-H = X-Y > 1.21.4  With a disulfide as acceptor > 1.21.4.4  betaine reductase

Cross-references
- GO: 0033795

References
- Meyer M et al. Purification and characterization of protein PB of betaine reductase and its relationship to the corresponding proteins glycine reductase and sarcosine reductase from Eubacterium acidaminophilum. Eur J Biochem 234:184-91 (1995) PMID:8529639
